MNXR203067: rhazimal synthase

Reaction: reduced [NADPH--hemoprotein reductase] + (19E)-geissoschizine + O2 = oxidized [NADPH--hemoprotein reductase] + rhazimal + 2 H2O
Not balanced or not checked.
Compounds:
- reduced [NADPH--hemoprotein reductase] (MNXM1090405; rheaG:11964)
- (19E)-geissoschizine (MNXM733705; chebi:17037), C21H24N2O3, charge 0, SMILES C/C=C1/CN2CCC3=C(NC4=CC=CC=C43)[C@@H]2C[C@@H]1/C(=C/O)C(=O)OC
- O2 (MNXM735438; chebi:15379), O2, charge 0, SMILES O=O
- oxidized [NADPH--hemoprotein reductase] (MNXM1090406; rheaG:11965)
- rhazimal (MNXM1411080; chebi:230473), C21H22N2O3, charge 0, SMILES C/C=C1/CN2CC[C@@]34C5=CC=CC=C5N=C3[C@@H]2C[C@@H]1[C@@]4(C=O)C(=O)OC
- H2O (WATER; mnx:WATER), H2O, charge 0, SMILES [H]O[H]
EC numbers: 1.14.14.187 (rhazimal synthase)

The same reaction in each source database:
- Rhea 79619: (19E)-geissoschizine + reduced [NADPH--hemoprotein reductase] + O2 = rhazimal + oxidized [NADPH--hemoprotein reductase] + 2 H2O + H(+)
